A KEGG ortholog group

Functional classification:
* KEGG Orthology (KO) > Brite Hierarchies > Protein families: genetic information processing > Spliceosome
* Spliceosome > Complex A > Other components > Complex A specific factors

The ortholog described above: splicing factor 4
KEGG ortholog K13096
Symbol: SF4, SUGP1

Genes in model organisms:
* Homo sapiens (human): SUGP1
* Mus musculus (house mouse): Sugp1
* Drosophila melanogaster (fruit fly): CG31550
* Arabidopsis thaliana (thale cress): GR1, AT3G52120
* Rattus norvegicus (rat): Sugp1
* Danio rerio (zebrafish): sugp1
* Oryza sativa japonica (Japanese rice): 4341524, 4346613

References:
* Sampson ND and Hewitt JE. SF4 and SFRS14, two related putative splicing factors on human chromosome 19p13.11. Gene 305:91-100 (2003) PMID:12594045
